Relations of Homo sapiens PTS in Recon X, through Pathway Commons
Pathway Commons derived these pairs by rule from the database's reactions. Any PMIDs belong to those reactions, and may not test the pair.

PTS catalyses a step that follows the step catalysed by ECHS1 [PMID 10727395]; LEFTY1 [PMID 1550553, 1651711, 7150615, 8012501, 8188243, 8687463 and 3 more]; PANK1 [PMID 1121274, 1550553, 1651711, 1679347, 3194209, 6378901 and 7 more]; PANK2 [PMID 1121274, 1550553, 1651711, 1679347, 3194209, 6378901 and 7 more]; PANK3 [PMID 1121274, 1550553, 1651711, 1679347, 3194209, 6378901 and 7 more]; PANK4 [PMID 1121274, 1550553, 1651711, 1679347, 3194209, 6378901 and 7 more]; PYCR1 [PMID 1550553, 1651711, 7150615, 8012501, 8188243, 8687463 and 3 more]; PYCR2 [PMID 1550553, 1651711, 7150615, 8012501, 8188243, 8687463 and 3 more]; PYCR3 [PMID 1550553, 1651711, 7150615, 8012501, 8188243, 8687463 and 3 more]; TUBA8 [PMID 10727395].
PTS catalyses a step that precedes the step catalysed by LEFTY1 [PMID 1550553, 1651711, 7150615, 8012501, 8188243, 8687463 and 3 more]; PANK1 [PMID 1121274, 1550553, 1651711, 1679347, 3194209, 6378901 and 7 more]; PANK2 [PMID 1121274, 1550553, 1651711, 1679347, 3194209, 6378901 and 7 more]; PANK3 [PMID 1121274, 1550553, 1651711, 1679347, 3194209, 6378901 and 7 more]; PANK4 [PMID 1121274, 1550553, 1651711, 1679347, 3194209, 6378901 and 7 more]; PYCR1 [PMID 1550553, 1651711, 7150615, 8012501, 8188243, 8687463 and 3 more]; PYCR2 [PMID 1550553, 1651711, 7150615, 8012501, 8188243, 8687463 and 3 more]; PYCR3 [PMID 1550553, 1651711, 7150615, 8012501, 8188243, 8687463 and 3 more]; SPR [PMID 1883349, 3536512, 7563095, 8137809, 8307017, 10531334 and 2 more].
PTS controls consumption of (S)-3-hydroxylauroyl-CoA [PMID 1550553, 1651711, 7150615, 8188243, 8687463, 9553139 and 2 more]; 3-oxolauroyl-CoA [PMID 1550553, 1651711, 7150615, 8188243, 8687463, 9553139 and 2 more]; 7,8-dihydroneopterin 3'-triphosphate(4-) [PMID 3536512, 7563095, 8137809, 8216273, 8307017, 10531334 and 1 more].
PTS controls production of (S)-3-hydroxylauroyl-CoA [PMID 1550553, 1651711, 7150615, 8188243, 8687463, 9553139 and 2 more]; 3-oxolauroyl-CoA [PMID 1550553, 1651711, 7150615, 8188243, 8687463, 9553139 and 2 more]; dyspropterin [PMID 3536512, 7563095, 8137809, 8307017, 10531334, 10727395]; triphosphate(5-) [PMID 3536512, 8216273, 8307017, 10727395].